Measured equilibrium constants and enthalpies of enzyme-catalysed reactions
2'-deoxyinosine(aq) + adenine(aq) = 2'-deoxyadenosine(aq) + hypoxanthine(aq)
  Danzin C.; Cardinaud R.C.; Eur. J. Biochem.; 48 255 (1974). Method: spectrophotometry. Buffer: phosphate (0.1 mol dm-3).
  - K' 1.4, T 313.15 K, pH 6, rating C
thymidine(aq) + adenine(aq) = 2'-deoxyadenosine(aq) + thymine(aq)
  Beck W.S.; Levin M.; J. Biol. Chem.; 238 702 (1963) Method: enzymatic assay. Buffer: maleate.
  - K' 15.1, T 310.15 K, pH 5.8, rating B

Thermodynamics of the reactions of nucleoside deoxyribosyltransferase (EC 2.4.2.6), NIST TECRDB.